Reaction: thiosulfate (MNXM1094289) [side 1] = thiosulfate (MNXM1094289) [side 2]
Mass and charge balanced. Transport between compartments.
Compounds:
- thiosulfate (MNXM1094289; chebi:33542), HO3S2, charge -1, SMILES [H]SS(=O)(=O)[O-]

The same reaction in each source database:
- BiGG: Thiosulfate [model boundary] = Thiosulfate [extracellular]
- BiGG: Thiosulfate [cytosol] = Thiosulfate [extracellular]
- BiGG: Thiosulfate [periplasm] = Thiosulfate [extracellular]
- MetaCyc: thiosulfate [outside] => thiosulfate [inside]
- Rhea: thiosulfate(in) = thiosulfate(out)
- ModelSEED: H2S2O3 [inside] = H2S2O3 [outside]
- ModelSEED: H2S2O3 [outside] = H2S2O3 [inside]
- VMH: thiosulfate(2-) [extracellular] => thiosulfate(2-) [periplasm]

Names: Thiosulfate exchange; Thiosulfate transport, extracellular; Thiosulfate transport via diffusion (extracellular to periplasm); thiosulfate transport via diffusion (extracellular to periplasm); TSULtex; thiosulfate transport via diffusion; TRANS-RXNBWI-115401.ce.maizeexp.S2O3_S2O3; TR_met1110_c_x; TRANS-RXNBWI-115401.cm.maizeexp.S2O3_S2O3

Source identifiers: BiGG EX_tsul_e, BiGG TSULt, BiGG TSULtex, MetaCyc TRANS-RXN-496, Rhea 32807, ModelSEED rxn09330, ModelSEED rxn29734, ModelSEED rxn32632, ModelSEED rxn38730, VMH TSULtex
MetaNetX MNXR104966
